Inhibition of hedgehog signaling on cell growth and migration of uveal melanoma cells
Effects of inhibition of hedgehog signaling on cell growth and migration of uveal melanoma cells. Fei Duan, et al. Cancer Biol Ther. 2014 May 1;15(5):544-559. PMC4026077, F1

Figure 1. Schematic representation of the Hh signaling pathway in the balance between on-state and off-state. Activated Gli1/2, downstream of Smo, regulate target genes of Hh signaling pathway including cyclin D, cyclin E, Myc, Gli1, and PTCH1. Cyclopamine or si-SMO (targeting Smo) blocks the functions of downstream Gli activators, resulting in inhibition of tumor cells.

Possible Homo sapiens genes, matched automatically to the figure's text: SMO, PTCH1, GLI2, GLI3, GLI1, KCTD11, MYC, HHIP
